Enrofloxacin
Bos taurus, Comparative Toxicogenomics Database, MeSH D000077422

Interactions in context:
- 3-(6-isobutyl-9-methoxy-1,4-dioxo-1,2,3,4,6,7,12,12a-octahydropyrazino(1',2'-1,6)pyrido(3,4-b)indol-3-yl)propionic acid tert-butyl ester inhibits the reaction [ABCG2 protein polymorphism results in increased export of Enrofloxacin] (PMID 21821808)
- 3-(6-isobutyl-9-methoxy-1,4-dioxo-1,2,3,4,6,7,12,12a-octahydropyrazino(1',2'-1,6)pyrido(3,4-b)indol-3-yl)propionic acid tert-butyl ester inhibits the reaction [ABCG2 protein results in increased export of Enrofloxacin] (PMID 21821808)
- ABCG2 protein binds to and results in increased transport of Enrofloxacin (PMID 23652544)
- ABCG2 protein polymorphism results in increased export of Enrofloxacin (PMID 21821808)
- ABCG2 protein results in increased export of Enrofloxacin (PMID 21821808)
